MNXR201681: reaction in the MetaNetX namespace

Reaction: PMF (MNXM01) [side 1] + estrone 3-sulfate (MNXM727399) [side 2] = PMF (MNXM01) [side 2] + estrone 3-sulfate (MNXM727399) [side 1]
Mass and charge balanced. Transport between compartments.
Compounds:
- PMF (MNXM01; mnx:PMF), H, charge 1, SMILES [H+]
- estrone 3-sulfate (MNXM727399; chebi:60050), C18H21O5S, charge -1, SMILES C[C@]12CC[C@@H]3C4=C(C=C(OS(=O)(=O)[O-])C=C4)CC[C@H]3[C@@H]1CCC2=O

The same reaction in each source database:
- Rhea 72139: estrone 3-sulfate(in) + H(+)(out) = estrone 3-sulfate(out) + H(+)(in)
